Pathway figure: Novel Application of Eupatilin for Effectively Attenuating Cisplatin-Induced Auditory Hair Cell Death via Mitochondrial Apoptosis Pathway
Paper: Novel Application of Eupatilin for Effectively Attenuating Cisplatin-Induced Auditory Hair Cell Death via Mitochondrial Apoptosis Pathway. Xiaochan Lu, et al. Oxid Med Cell Longev. 2022;2022:1090034. PMC8786471, F8

Caption: Schematic illustration of the possible mechanism of the protective effect of eupatilin against ototoxic drug-induced apoptosis. As confirmed, cisplatin treatment markedly induces the generation of ROS and triggers the mitochondrial apoptotic pathway. Eupatilin treatment could reduce the generation of ROS, increase the expression levels of antiapoptotic proteins, decrease the expression levels of proapoptotic proteins, and reduce the phosphorylation of p38 and JNK protein, suggesting that eupatilin protect hair cell death through the p38/JNK signaling pathway and finally ameliorate the oxidative stress-induced apoptosis.
